Suramin
Mus musculus, Comparative Toxicogenomics Database, MeSH D013498

Suramin results in increased expression of protein:
- Chrna7 (PMID 23516405)

Interactions in context:
- Suramin inhibits the reaction [Poly I-C results in decreased expression of FMR1 protein] (PMID 23516405)
- Suramin inhibits the reaction [Lipopolysaccharides results in increased expression of IL6 protein] (PMID 24849676)
- Suramin inhibits the reaction [2,6-di-tert-butyl-4-hydroperoxy-4-methyl-2,5-cyclohexadienone results in increased phosphorylation of and results in increased activity of MAPK1 protein] (PMID 8758915)
- Suramin inhibits the reaction [Poly I-C results in decreased phosphorylation of MAPK1 protein] (PMID 23516405)
- Suramin inhibits the reaction [Poly I-C results in decreased phosphorylation of MAPK3 protein] (PMID 23516405)
- Suramin inhibits the reaction [Poly I-C results in decreased expression of P2RX7 protein] (PMID 23516405)
- Suramin inhibits the reaction [Poly I-C results in decreased expression of P2RY2 protein] (PMID 23516405)
- [Suramin results in decreased activity of SIRT1 protein] which results in decreased susceptibility to Resveratrol (PMID 24252177)

Effects on cell and tissue processes:
- Suramin results in increased aerobic respiration, in Mitochondria (PMID 23516405)
- Suramin inhibits the reaction [Poly I-C results in decreased ERK1 and ERK2 cascade], in Cerebrum, Synaptosomes (PMID 23516405)
- Suramin results in decreased G protein-coupled purinergic nucleotide receptor signaling pathway, in Bile Ducts, Epithelial Cells, Cell Line, Transformed (PMID 20827720)
- Suramin inhibits the reaction [Poly I-C results in decreased locomotory behavior] (PMID 23516405)
- Suramin inhibits the reaction [Poly I-C results in increased neuron death], in Purkinje Cells (PMID 23516405)
- Suramin results in increased positive regulation of corticosterone secretion, in Plasma (PMID 23516405)
- Suramin inhibits the reaction [Adenosine Triphosphate results in increased positive regulation of cytosolic calcium ion concentration], in Bile Ducts, Epithelial Cells, Cell Line, Transformed (PMID 20827720)
- Suramin results in increased positive regulation of immunoglobulin production, in Plasma (PMID 23516405)
- Suramin inhibits the reaction [Poly I-C results in decreased postsynaptic density assembly], in Cerebrum, Synaptosomes (PMID 23516405)
- Suramin inhibits the reaction [Poly I-C results in decreased social behavior] (PMID 23516405)
- Suramin inhibits the reaction [Poly I-C affects temperature homeostasis] (PMID 23516405)
- Suramin affects xenobiotic transport, in Astrocytes, Cells, Cultured (PMID 18942742)
- [Suramin affects xenobiotic transport] which results in decreased uptake of Propidium, in Astrocytes, Cells, Cultured (PMID 18942742)
- [Suramin affects xenobiotic transport] which results in decreased uptake of YO-PRO 1, in Astrocytes, Cells, Cultured (PMID 18942742)
